# fatty acid oxidation (laurate)

Organism: Pseudomonas aeruginosa PAO1
Source: PAMDB

## Proteins
3-ketoacyl-CoA thiolase (fadA, PA3013); Fatty acid oxidation complex subunit alpha (fadB, PA3014)

## Metabolites
Coenzyme A; NADH; Tetradecanoyl-CoA; Water; Lauroyl-CoA; (2E)-Dodecenoyl-CoA; (S)-3-Hydroxydodecanoyl-CoA; 3-Oxododecanoyl-CoA; 3Z-dodecenoyl-CoA; Adenosine monophosphate; Hydrogen Ion; Adenosine triphosphate; NAD; Acetyl-CoA